lipB, octanoyltransferase; octanoyl-[ACP]:protein N-octanoyltransferase (Escherichia coli K-12)
============================================================

Lipid-related gene in the LIPID MAPS Proteome Database (LMP007706). Gene ID 945217. UniProt P60720.

Synonyms: ECK0623; JW5089; cde
Summary: Revised TTG start is required for active protein. [More information is available at EcoGene: EG11591]. LipB is a lipoyl-protein ligase that specifically utilizes LipA-generated lipoyl-ACP, in contrast to the other lipoyl-protein ligase, LplA, which utilizes lipoate imported from outside the cell . [More information is available at EcoCyc: EG11591].
Biophysicochemical Properties: Kinetic parameters: KM=10.2 uM for octanoyl-ACP {ECO:0000269 PubMed:15642479}; KM=13.2 uM for apo-H protein {ECO:0000269 PubMed:15642479}; pH dependence: Optimum pH is about 7.5. {ECO:0000269 PubMed:15642479};
Catalytic Activity: Octanoyl-[acyl-carrier-protein] + protein = protein N(6)-(octanoyl)lysine + [acyl-carrier-protein]. {ECO:0000255 HAMAP-Rule:MF_00013}.
Function: Catalyzes the transfer of endogenously produced octanoic acid from octanoyl-acyl-carrier-protein onto the lipoyl domains of lipoate-dependent enzymes. Lipoyl-ACP can also act as a substrate although octanoyl-ACP is likely to be the physiological substrate. {ECO:0000255 HAMAP-Rule:MF_00013, ECO:0000269 PubMed:15642479, ECO:0000269 PubMed:16342964}.
Pathway: Protein modification; protein lipoylation via endogenous pathway; protein N(6)-(lipoyl)lysine from octanoyl-[acyl-carrier- protein]: step 1/2. {ECO:0000255 HAMAP-Rule:MF_00013}.
Similarity: Belongs to the LipB family. {ECO:0000255 HAMAP- Rule:MF_00013}.
Similarity: Contains 1 BPL/LPL catalytic domain. {ECO:0000255 PROSITE-ProRule:PRU01067}.
Subcellular Location: Cytoplasm {ECO:0000255 HAMAP-Rule:MF_00013}.
Subunit: Monomer or homotrimer. Both forms are active. {ECO:0000269 PubMed:15642479}.
KEGG pathways: Lipoic acid metabolism; Metabolic pathways
BioCyc pathways: lipoate biosynthesis and incorporation I
GO function: catalytic activity (IDA); lipoyl(octanoyl) transferase activity (IEA); lipoyltransferase activity (IDA); octanoyltransferase activity (IEA); transferase activity (IDA)
GO process: cellular protein modification process (IDA); lipoate biosynthetic process (IMP); lipoate metabolic process (IMP); negative regulation of gene expression (IDA)
GO component: cytoplasm (IEA)
Domains: Biotin/lipoate A/B protein ligase; Octanoyltransferase; Octanoyltransferase, conserved site